5-methylurapidil
organism not stated, Comparative Toxicogenomics Database, MeSH C057446

Interactions in context:
- 5-methylurapidil binds to and results in decreased activity of ADRA1A protein (PMID 7913781, 8816361)
- 5-methylurapidil binds to and results in increased activity of HTR1A protein (PMID 7906241)
